A KEGG ortholog group

[Reactions catalysed]
* dTDP-4-oxo-2,6-dideoxy-L-mannose + NADPH + H+ <=> dTDP-L-olivose + NADP+ (R06434)

[Pathways]
* Polyketide sugar unit biosynthesis (map00523)
* Metabolic pathways (map01100)
* Biosynthesis of secondary metabolites (map01110)
* Biosynthesis of nucleotide sugars (map01250)

[Modules]
* dTDP-L-olivose biosynthesis (M00801)

Name of this ortholog: 4-ketoreductase
KEGG ortholog K13319
Symbol: oleU

[References]
* Aguirrezabalaga I et al. Identification and expression of genes involved in biosynthesis of L-oleandrose and its intermediate L-olivose in the oleandomycin producer Streptomyces antibioticus. Antimicrob Agents Chemother 44:1266-75 (2000) doi:10.1128/AAC.44.5.1266-1275.2000
